Pathway figure: Cytoplasmic/traditional and nuclear modes of the epidermal growth factor receptor (EGFR) signalling pathway
Paper: Beyond angiogenesis blockade: targeted therapy for advanced cervical cancer. Ramez N. Eskander, et al. J Gynecol Oncol. 2014 Jul;25(3):249-259. PMC4102744, F1
Candidate Homo sapiens genes, from OCR of the figure and alias matching: EGFR, EGF, E2F1, STAT3, CCND1
Candidate Mus musculus genes, from OCR of the figure and alias matching: Egfr, Egf, ras, E2f1, Stat3, Ccnd1

Caption: Cytoplasmic/traditional and nuclear modes of the epidermal growth factor receptor (EGFR) signalling pathway. The EGFR signalling pathway exerts its biological effects via two major modes of actions, namely, cytoplasmic/traditional (A) and nuclear (B) modes. (A) The cytoplasmic EGFR pathway is consisted of four major modules: PLC-γ-CaMK/PKC, Ras-Raf-MAPK, PI-3K-Akt-GSK and signal transducer and activator of transcriptions (STATs). Activation of these signalling modules often leads to tumorigenesis, tumour proliferation, metastasis, chemoresistance and radioresistance. (B) The nuclear EGFR pathway can be initiated by ligand binding and exposure to vitamin D, radiation, cisplatin, heat and H2O2. Following nuclear translocalization, nuclear EGFR interacts with DNA-binding transcription factors, E2F1 and STAT3, and activates expression of B-Myb and inducible nitric oxide synthase (iNOS), respectively. Nuclear EGFR also upregulates cyclin D1 gene expression. Increased expression of cyclin D1 and B-Myb contributes to accelerated G1/S cell cycle progression and, on the other hand, elevated iNOS is associated with tumour proliferation and metastasis. Upon DNA damage and oxidative/heat stress, EGFR enters the cell nucleus and interacts with DNA-PK, leading to DNA repair and radioresistance. Reprinted from Lo and Hung [].
